Data on one enzyme class from the literature (BRENDA)

Sharma, M.L.; Kaul, S.M.; Shukla, O.P Metabolism of 2-hydroxypyridine by Bacillus brevis (INA) (1984), Biol. Mem., 9, 43-52.
Organisms: Brevibacillus brevis
Natural substrates and products: 2-hydroxypyridine + NADH + O2 -> 2,5-dihydroxypyridine + NAD+ + H2O
Cofactors: NAD+; NADH; NADPH (2% activity of NADH)
Inhibitors (-): FMN (85% inhibition at 1.7 mM, 2 min preincubation); Na2As2O3 (partial inhibition); NaF (53% inhibition at 1.7 mM, 5 min preincubation); NaN3 (53% inhibition at 1.7 mM, 5 min preincubation); NiCl2 (47% inhibition at 1.7 mM)
Localisation: cytoplasm
pH optimum: 7-7.2
pH range: 6.3-8.5 (half-maximal activity at pH 6.3 and pH 8.5)
Stability: 45 mM dithiothreitol affords partial protection against denaturation; 50% glycerol affords partial protection against denaturation; dialysis of extracts in cold, 4°C, against phosphate buffer, pH 7.0, 0.05 M, for 4 h, 90% activity loss; enzyme is completely blocked by anaerobic conditions
Storage: -10°C or 0°C, overnight, complete loss of activity; -20°C, Tris HCl buffer, pH 7.4, 0.05 M, 10% ethanol, 50% glycerol, 0.045 M dithiothreitol, 1 mM 2-mercaptoethanol, stable for 16 d

Enzyme: EC 1.14.99.26: 2-hydroxypyridine 5-monooxygenase.
Synonyms: 2-hydroxypyridine oxygenase
Sharma 1984, Protein: isolated by enrichment on isonicotinic acid